Complex: Ku antigen-NARG1 complex
Species: Homo sapiens
Database: CORUM
Description: This complex regulates osteocalcin gene expression.
Synonyms: OCFRE-binding complex
Functions: DNA binding; regulation of DNA-templated transcription
Cell line: MC3T3-E1 cells
Purification: affinity chromatography technology
Reference: PMID 12145306

Subunits (3):
- NAA15 (N-alpha-acetyltransferase 15, NatA auxiliary subunit): N-alpha-acetyltransferase 15, NatA auxiliary subunit
- XRCC5 (X-ray repair cross complementing 5): X-ray repair cross-complementing protein 5
- XRCC6 (X-ray repair cross complementing 6): X-ray repair cross-complementing protein 6
